# Istamycin X0
KEGG compound C17986
Also called: Sannamycin G

[Properties]
* Formula: C14H30N4O4
* Exact mass: 318.2267
* Mol weight: 318.4124

[Cross-references]
* CAS: 73522-72-2
* PubChem: 96024206
* ChEBI: 81437
* NIKKAJI: J122.681I
